Organism: Homo sapiens

Regulation collected from pathway and interaction resources:
- [this gene product] ([this gene product]) acts on [this gene product] [Baccin2019, HINT, HPRD, connectomeDB2020; PMID 25163760, 11058587, 30898885]
- CD44 (CD44 antigen) acts on [this gene product] [Cellinker; PMID 17579117]
- Signalling regulators without a cited paper, each inhibits [this gene product]: NFKB1 [Wang]
- DNMT1 (DNA (cytosine-5)-methyltransferase 1) induces transcription of [this gene product] [ExTRI, TRRUST, DoRothEA confidence D; PMID 20940408, 24489952]
- ZEB1 (Zinc finger E-box-binding homeobox 1) represses transcription of [this gene product] [ExTRI, NTNU.Curated, SIGNOR, TRRUST, DoRothEA confidence D; PMID 23667256, 24216980]
- CTNNB1 (Catenin beta-1) induces transcription of [this gene product] [TFactS; PMID 18006828]
- HDAC1 (Histone deacetylase 1) represses transcription of [this gene product] [TRRUST; PMID 20940408]
- KLF4 (Krueppel-like factor 4) induces transcription of [this gene product] [ExTRI, NTNU.Curated; PMID 20064925]
- NANOG (Homeobox protein NANOG) induces transcription of [this gene product] [ExTRI, NTNU.Curated; PMID 20064925]
- NFKB1 complex represses transcription of [this gene product] [ExTRI, TRRUST; PMID 11505407]
- NFKB1 (Nuclear factor NF-kappa-B p105 subunit) represses transcription of [this gene product] [TRRUST, DoRothEA confidence D; PMID 11505407]
- NFKB1+NFKB2 complex represses transcription of [this gene product] [ExTRI, TRRUST; PMID 11505407]
- NFKB1+REL complex represses transcription of [this gene product] [ExTRI, TRRUST; PMID 11505407]
- NFKB1+RELA complex represses transcription of [this gene product] [ExTRI, TRRUST; PMID 11505407]
- NFKB1+RELB complex represses transcription of [this gene product] [ExTRI, TRRUST; PMID 11505407]
- NFKB2 complex represses transcription of [this gene product] [ExTRI, TRRUST; PMID 11505407]
- NFKB2+REL complex represses transcription of [this gene product] [ExTRI, TRRUST; PMID 11505407]
- NFKB2+RELA complex represses transcription of [this gene product] [ExTRI, TRRUST; PMID 11505407]
- NFKB2+RELB complex represses transcription of [this gene product] [ExTRI, TRRUST; PMID 11505407]
- REL complex represses transcription of [this gene product] [ExTRI, TRRUST; PMID 11505407]
- RELA complex represses transcription of [this gene product] [ExTRI, TRRUST; PMID 11505407]
- RELA (Transcription factor p65) represses transcription of [this gene product] [TRRUST, DoRothEA confidence D; PMID 11505407]
- RELA+RELB complex represses transcription of [this gene product] [ExTRI, TRRUST; PMID 11505407]
- RELB complex represses transcription of [this gene product] [ExTRI, TRRUST; PMID 11505407]
- REL+RELA complex represses transcription of [this gene product] [ExTRI, TRRUST; PMID 11505407]
- REL+RELB complex represses transcription of [this gene product] [ExTRI, TRRUST; PMID 11505407]
- SALL4 (Sal-like protein 4) induces transcription of [this gene product] [ExTRI, NTNU.Curated; PMID 23175232]
- TP53 (Cellular tumor antigen p53) induces transcription of [this gene product] [DoRothEA-A, ExTRI, HTRI, HTRIdb, RegNetwork, TRED, DoRothEA confidence A; PMID 19141643]
- Binding partners, no direction known: CFTR [HINT, SPIKE; PMID 17110338, 26618866, 17145710]

Intercellular roles and location: adhesion, cell adhesion, cell surface, cell surface ligand, extracellular, intracellular, plasma membrane, plasma membrane transmembrane, tight junction, transmembrane, transmembrane predicted

Target: EPCAM
Identifier: P16422
Protein name: Epithelial cell adhesion molecule